Organism: Homo sapiens

Receptors in cell-cell communication lists:
AR (Androgen receptor): listed by MetaLinksDB; metabolite binding; score 950; metabolite activation
ESR1 (Estrogen receptor): listed by MetaLinksDB; metabolite binding; score 352
ESR2 (Estrogen receptor beta): listed by MetaLinksDB; metabolite binding; score 352
ESRRA (Steroid hormone receptor ERR1): listed by MetaLinksDB; metabolite binding; score 352
ESRRB (Steroid hormone receptor ERR2): listed by MetaLinksDB; metabolite binding; score 352
ESRRG (Estrogen-related receptor gamma): listed by MetaLinksDB; metabolite binding; score 352
NR0B1 (Nuclear receptor subfamily 0 group B member 1): listed by MetaLinksDB; metabolite binding; score 352
NR0B2 (Nuclear receptor subfamily 0 group B member 2): listed by MetaLinksDB; metabolite binding; score 352
NR1H2 (Oxysterols receptor LXR-beta): listed by MetaLinksDB; metabolite binding; score 352
NR1H3 (Oxysterols receptor LXR-alpha): listed by MetaLinksDB; metabolite binding; score 352
NR1H4 (Bile acid receptor): listed by MetaLinksDB; metabolite binding; score 352
NR1I2 (Nuclear receptor subfamily 1 group I member 2): listed by MetaLinksDB; metabolite binding; score 352
NR1I3 (Nuclear receptor subfamily 1 group I member 3): listed by MetaLinksDB; metabolite binding; score 352
NR2C1 (Nuclear receptor subfamily 2 group C member 1): listed by MetaLinksDB; metabolite binding; score 352
NR2C2 (Nuclear receptor subfamily 2 group C member 2): listed by MetaLinksDB; metabolite binding; score 352
NR2E1 (Nuclear receptor subfamily 2 group E member 1): listed by MetaLinksDB; metabolite binding; score 352
NR2F1 (COUP transcription factor 1): listed by MetaLinksDB; metabolite binding; score 352
NR2F2 (COUP transcription factor 2): listed by MetaLinksDB; metabolite binding; score 352
NR2F6 (Nuclear receptor subfamily 2 group F member 6): listed by MetaLinksDB; metabolite binding; score 352
NR3C1 (Glucocorticoid receptor): listed by MetaLinksDB; metabolite binding; score 519
NR3C2 (Mineralocorticoid receptor): listed by MetaLinksDB; metabolite binding; score 352
NR6A1 (Nuclear receptor subfamily 6 group A member 1): listed by MetaLinksDB; metabolite binding; score 352
PGR (Progesterone receptor): listed by MetaLinksDB; metabolite binding; score 495
PPARD (Peroxisome proliferator-activated receptor delta): listed by MetaLinksDB; metabolite binding; score 352
PPARG (Peroxisome proliferator-activated receptor gamma): listed by MetaLinksDB; metabolite binding; score 352
RARA (Retinoic acid receptor alpha): listed by MetaLinksDB; metabolite binding; score 352
RARB (Retinoic acid receptor beta): listed by MetaLinksDB; metabolite binding; score 352
RARG (Retinoic acid receptor gamma): listed by MetaLinksDB; metabolite binding; score 352
RXRA (Retinoic acid receptor RXR-alpha): listed by MetaLinksDB; metabolite binding; score 352
RXRB (Retinoic acid receptor RXR-beta): listed by MetaLinksDB; metabolite binding; score 352
RXRG (Retinoic acid receptor RXR-gamma): listed by MetaLinksDB; metabolite binding; score 352
THRA (Thyroid hormone receptor alpha): listed by MetaLinksDB; metabolite binding; score 352
THRB (Thyroid hormone receptor beta): listed by MetaLinksDB; metabolite binding; score 352
VDR (Vitamin D3 receptor): listed by MetaLinksDB; metabolite binding; score 352

Ligand: Methyltestosterone